Organism: Mus musculus
Source: PhosphoSitePlus regulatory sites

Modified sites with a known effect (1):
- T254 phosphorylation: TLMHRRHtDPVQLQA | function: molecular association, regulation | protein binding: 14-3-3 zeta (induced) | note: phosphorylation causes a disruption of microclusters and prevents T cell activation | PMID 22105350

Protein: Grap2 (GRB2-related adaptor protein 2)
Protein type: Adaptor/scaffold
UniProt: O89100
